MNXR133546: 6-oxocamphor hydrolase

Reaction: alpha-Campholinic acid = 6-oxocamphor + H2O
Not balanced or not checked.
Compounds:
- alpha-Campholinic acid (MNXM166942; sabiorkM:23039), C10H16O2, charge 0, SMILES CC1=CCC(CC(=O)O)C1(C)C
- 6-oxocamphor (MNXM741705; metacycM:CPD-14304), C10H14O2, charge 0, SMILES CC1(C)[C@H]2CC(=O)[C@]1(C)C(=O)C2
- H2O (WATER; mnx:WATER), H2O, charge 0, SMILES [H]O[H]
EC numbers: 3.7.1.18 (6-oxocamphor hydrolase)

The same reaction in each source database:
- SABIO-RK 7917: H2O + 6-Oxocamphor = alpha-Campholinic acid
